Protein: Tiam2 (T cell lymphoma invasion and metastasis 2)
Organism: Mus musculus
Source: PhosphoSitePlus regulatory sites
Protein type: Apoptosis; GEF; GEF, Rac/Rho
UniProt: Q6ZPF3

Modified sites with a known effect (2):
- T749 phosphorylation: DSTLRKRtLSLTQRG | process: cell growth, induced; cytoskeletal reorganization; signaling pathway regulation | note: induces PKA/TIAM2/RAC1 pathway and neurite outgrowth | PMID 21460187
- T1662 phosphorylation: STKRGRGtLLKAQTR | function: molecular association, regulation | process: cell growth, altered | protein binding: MAP1B (disrupted); MAP1A (disrupted); 14-3-3 epsilon (disrupted) | note: inhibits neurite growth; suppresses Rac1 activation in vivo | PMID 17320046
